Reaction class: C8x-C8y:*-C1z:C8y+C8y-C8y+C8y; N1x-N1y:*-C1x:C8y+C8y-C8y+C8y
KEGG reaction class RC03392 (atom-type changes at the reaction centre, the different atoms and the matched atoms)

Substrate-product pairs:
- Reduced FMN / Prenylated FMNH2

Reactions:
- Dimethylallyl phosphate + Reduced FMN <=> Prenylated FMNH2 + Orthophosphate (R11225)

Pathways:
- Riboflavin metabolism (rn00740)
- Metabolic pathways (rn01100)

Orthologs:
- flavin prenyltransferase [EC:2.5.1.129] (K03186)
